Transcription factor: ZC3H8 (zinc finger CCCH-type containing 8)
Species: Homo sapiens
Database: CollecTRI
Content: signed transcription factor to target gene interactions collected from curated and text-mined resources

Repressed targets (1):
- GATA3 (GATA binding protein 3): ExTRI, GEREDB, NTNU curated; PMID 12077251
